MNXR120318: reaction in the MetaNetX namespace

Reaction: presaframycin = Saframycin A
Not balanced or not checked.
Compounds:
- presaframycin (MNXM148469; metacycM:CPD-18030), C28H35N4O8*, charge 0, SMILES [*]C(=O)N[C@@H](C)C(=O)NC[C@H]1C2=C(C=C(C)C(OC)=C2O)C[C@H]2[C@@H]3N[C@@H](CC4=C3C(O)=C(OC)C(C)=C4O)[C@H](O)N12
- Saframycin A (MNXM149187; chebi:219593), C29H30N4O8, charge 0, SMILES COC1=C(C)C(=O)C2=C(C1=O)[C@@H]1[C@@H]3CC4=C(C(=O)C(OC)=C(C)C4=O)[C@H](CNC(=O)C(C)=O)N3[C@@H](C#N)[C@H](C2)N1C

The same reaction in each source database:
- MetaCyc RXN-16716: presaframycin => saframycin A
- ModelSEED rxn46794: presaframycin = saframycin A
